transcriptional regulator PtxR (ptxR, PA2258)

Organism: Pseudomonas aeruginosa PAO1
Location: Cytoplasmic
General function: regulation of transcription, DNA-templated, negative regulation of secondary metabolite biosynthetic process, positive regulation of proteolysis, positive regulation of transcription, DNA-templated
Specific function: sequence-specific DNA binding transcription factor activity, NAD+ ADP-ribosyltransferase activity, transcription regulatory region DNA binding

Gene Ontology:
Function: sequence-specific DNA binding transcription factor activity; NAD+ ADP-ribosyltransferase activity; transcription regulatory region DNA binding
Process: regulation of transcription, DNA-templated; negative regulation of secondary metabolite biosynthetic process; positive regulation of proteolysis; positive regulation of transcription, DNA-templated